DHRS13 (dehydrogenase/reductase (SDR family) member 13)
Signalling relations curated in SPIKE. Organism: Homo sapiens.

- Upstream: ATM regulates (effect not stated) DHRS13 by phosphorylation. Homolog of Mice gene 2610209N15Rik ID 70541 [Matsuoka 2007, PMID 17525332]